5-demethylnobiletin
Homo sapiens, Comparative Toxicogenomics Database, MeSH C000604601

5-demethylnobiletin results in increased expression of mRNA:
- RARB (PMID 33058988)

5-demethylnobiletin results in increased expression of protein:
- RARB (PMID 33058988)

Interactions in context:
- 5-demethylnobiletin results in decreased expression of and results in increased cleavage of CASP3 protein (PMID 33058988)
- AGN 193109 inhibits the reaction [5-demethylnobiletin results in decreased expression of and results in increased cleavage of CASP3 protein] (PMID 33058988)
- 5-demethylnobiletin results in decreased expression of and results in increased cleavage of CASP9 protein (PMID 33058988)
- AGN 193109 inhibits the reaction [5-demethylnobiletin results in decreased expression of and results in increased cleavage of CASP9 protein] (PMID 33058988)
- 5-demethylnobiletin results in decreased expression of and results in increased cleavage of PARP1 protein (PMID 33058988)
- AGN 193109 inhibits the reaction [5-demethylnobiletin results in decreased expression of and results in increased cleavage of PARP1 protein] (PMID 33058988)
- AGN 193109 inhibits the reaction [5-demethylnobiletin results in increased expression of RARB protein] (PMID 33058988)

Effects on cell and tissue processes:
- 5-demethylnobiletin results in increased apoptotic process, in Stomach, Cell Line, Tumor (PMID 33058988)
- AGN 193109 inhibits the reaction [5-demethylnobiletin results in increased apoptotic process], in Stomach, Cell Line, Tumor (PMID 33058988)
- 5-demethylnobiletin results in decreased cellular metabolic process, in Stomach, Cell Line, Tumor (PMID 33058988)
- AGN 193109 inhibits the reaction [5-demethylnobiletin results in decreased cellular metabolic process], in Stomach, Cell Line, Tumor (PMID 33058988)
